A compound

Properties
- Formula: C16H30O2
- Exact mass: 254.2246
- Mol weight: 254.41

Reactions
- Hexadecenoyl-[acyl-carrier protein] + H2O <=> Acyl-carrier protein + this compound (R08162, EC 3.1.2.14)
- [Wnt]-O-(9Z)-hexadec-9-enoyl-L-serine + H2O <=> [Wnt]-L-serine + this compound (R11202, EC 3.1.1.98)

Pathways
- Fatty acid biosynthesis (map00061)
- Metabolic pathways (map01100)

Classification
- Compounds with biological roles > Lipids > Fatty acids > Unsaturated fatty acids
- Lipids > FA  Fatty acyls > FA01 Fatty Acids and Conjugates > FA0103 Unsaturated fatty acids > Monounsaturated fatty acids
- Phytochemical compounds > Fatty acids related compounds > Fatty acids > Unsaturated fatty acids

The compound described above: (9Z)-Hexadecenoic acid
KEGG compound C08362
Also called: Palmitoleic acid; cis-9-Hexadecenoic acid; (9Z)-Hexadec-9-enoate

Cross-references
- CAS: 373-49-9
- PubChem: 10558
- ChEBI: 28716
- LIPIDMAPS: LMFA01030056
- KNApSAcK: C00001234 C00029354
- PDB-CCD: PAM[PDBj]
- J-GLOBAL: J12.503B
